Text mining of the figure suggests these Homo sapiens genes: CLDN2, TLR2, NOD2, LAP, IL10, MCL1, BCL2, GSK3B, FOXP3, CD4, TNF, IL6, MIR346, EIF2AK4, NLRP3, CASP1, CASP14, IL18, IL16, MTOR, IL1B, IRGM, CASP3, CHUK, LRRK2, RIPK2, TLR4, TIRAP, RAB2A, IRF3, PTPN22, PTPN2, OPTN, ERN1, LRP3, IL22, IFNB1

Paper: PMC6984609
Pathway figure: Role of autophagy in the maintenance of intestinal homeostasis and potential mechanisms by which defective autophagy may contribute to CD development
